Relations of Homo sapiens OARD1 in Comparative Toxicogenomics Database, through Pathway Commons

OARD1 is affected by 17beta-estradiol [PMID 31614463]; Resveratrol [PMID 23557933]; aflatoxin B1 [PMID 27153756]; bisphenol A [PMID 25047013, 34947998]; cobalt dichloride [PMID 20105288, 24386269]; coumestrol [PMID 19167446]; cyclosporin A [PMID 25562108]; dexamethasone [PMID 25047013]; dicrotophos [PMID 28302478]; doxorubicin [PMID 29803840]; ethyl methanesulfonate [PMID 23649840]; formaldehyde [PMID 23649840]; ivermectin [PMID 32959892]; methyl methanesulfonate [PMID 23649840]; methylmercury chloride [PMID 28001369]; ozone [PMID 35430440]; paracetamol [PMID 21420995]; potassium dichromate [PMID 23718831]; quercetin [PMID 30152185]; valproic acid [PMID 23179753, 25979313].